Pathway figure: Phytohormone and MAPK signaling pathway
Paper: Transcriptomic analysis reveals the differentially expressed genes and pathways involved in drought tolerance in pearl millet [Pennisetum glaucum (L.) R. Br]. Ambika Dudhate, et al. PLoS One. 2018;13(4):e0195908. PMC5898751, F6
Automatic matches of the figure's words to Homo sapiens gene names (unchecked): RTE1, TF, MAPK6

Caption: The proposed pathways show phytohormone biosynthesis (light orange) and MAPK signaling pathways (light blue). This figure shows only the genes that have been associated with the pathway from transcriptome analysis. Red boxes show plant hormones, blue boxes show the genes up-regulated stress, green arrow shows genes involved in drought tolerance through ubiquitin mediated proteolysis and red arrows shows the direct involvement in the drought tolerance. Light blue lines with a bar denotes inhibition and simple arrows denotes activation. -p indicates de phosphorylation process. Aux/IAA: auxin-responsive protein IAA; GH3: Auxin-responsive GH3 family protein; SAUR: SAUR-like auxin-responsive protein family; CRE: Histidine kinase 2/3/4 (cytokinin receptor); B-ARR: Two-component response regulator ARR-B family; GID1: Alpha/beta-Hydrolases superfamily protein; TF: Phytochrome interacting factor 3 (PIF3); PP2C: Protein phosphatase 2C; SnRK2: Serine/threonine-protein kinase SRK2; ABF: ABA responsive element binding factor; ETR: Ethylene receptor; EIN3: ETHYLENE-INSENSITIVE3-like 3; JAZ: Jasmonate ZIM domain-containing protein; RTE1: Transmembrane protein 222; MKK9: Mitogen-activated protein kinase kinase 9; ChiB: Basic endochitinase B; MAP3K17/18: Mitogen-activated protein kinase kinase kinase 17/18; MAPK1: Mitogen-activated protein kinase 1; MAPK6: Mitogen-activated protein kinase 6; CAT7: Catalase.
